Citrinin
Rattus norvegicus, Comparative Toxicogenomics Database, MeSH D002953

Citrinin results in increased expression of mRNA:
- Ccna2, Ccnb1, Ccne1, E2f1, Hgf, Lcn2 (PMID 23856526)

Citrinin results in increased expression of protein modified form:
- Casp3, Casp9, Tp53 (PMID 22564900)

Citrinin results in decreased expression of protein:
- Cyp11a1, Hsd3b1, Star (PMID 22564900)

Citrinin results in increased phosphorylation of protein:
- Mapk1, Mapk3 (PMID 23856526)

Citrinin results in increased activity of protein:
- Casp3 (PMID 22564900)

Interactions in context:
- Citrinin inhibits the reaction [SLC22A6 protein results in increased uptake of ochratoxin A] (PMID 10336520)

Effects on cell and tissue processes:
- Citrinin affects cellular respiration, in Kidney Tubules, Proximal, Cells, Cultured (PMID 1853344)
- Citrinin results in increased membrane lipid catabolic process, in Kidney Tubules, Proximal, Cells, Cultured (PMID 1853344)
- Deferoxamine inhibits the reaction [Citrinin results in increased membrane lipid catabolic process], in Kidney Tubules, Proximal, Cells, Cultured (PMID 1853344)
